Organism: Mus musculus

Ligands in cell-cell communication lists:
1. A7VMS6: listed by OmniPath ligrecextra; stimulation; PMID 9560253, 9295021, 18448674, 18332182
2. B2m (Beta-2-microglobulin): listed by OmniPath ligrecextra; PMID 32196115, 18083576, 18448674
3. H2-D1 (H-2 class I histocompatibility antigen, D-B alpha chain): listed by OmniPath ligrecextra; stimulation; PMID 9560253, 9295021, 18448674, 18332182
4. H2-Q10 (H-2 class I histocompatibility antigen, Q10 alpha chain): listed by OmniPath ligrecextra; stimulation; PMID 9560253, 9295021, 18448674, 18332182
5. H2-Q7 (H-2 class I histocompatibility antigen, Q7 alpha chain): listed by OmniPath ligrecextra; stimulation; PMID 9560253, 9295021, 18448674, 18332182
6. H2-T23 (H-2 class I histocompatibility antigen, D-37 alpha chain): listed by OmniPath ligrecextra; stimulation; PMID 24223577, 9486650, 18448674, 15728498, 18332182

Receptor: Q9WU32